Organism: Deinococcus-Thermus
Source: RegPrecise 3
Regulator type: RNA regulatory element
Genomes: Deinococcus radiodurans R1 (1 genes); Deinococcus geothermalis DSM 11300 (1 genes); Deinococcus deserti VCD115 (1 genes)

Regulated gene orthologs, most conserved first:
- glyS (Glycyl-tRNA synthetase (EC 6.1.1.14)): 3 of 3 genomes (DR2059, Dgeo_1716, Deide_17500)

Regulog: T-box(Gly) - Deinococcus-Thermus
Biological process: Amino acid metabolism
Effector: Gly-tRNA
Regulator family: RF00230
